Galactosyl-galactosyl-diacyl-glycerols (cpd27140) in ModelSEED biochemistry

formula C17H26O15R2, charge 0; SMILES *C(=O)OC[C@H](CO[C@@H]1O[C@H](CO[C@H]2O[C@H](CO)[C@H](O)[C@H](O)[C@H]2O)[C@H](O)[C@H](O)[C@H]1O)OC(*)=O

Synonyms: a 3(alpha-D-galactosyl-(1->6)-beta-D-galactosyl)-1,2-diacyl-sn-glycerol; an (alpha-D-galactosyl-(1->6)-beta-D-galactosyl)-1,2-diacyl-sn-glycerol; an alpha,beta-digalactosyldiacylglycerol; an alpha-D-galactosyl-beta-D-galactosyldiacylglycerol

MetaCyc Galactosyl-galactosyl-diacyl-glycerols

Formed in:
- UDP-galactose + D-Galactosyl-12-diacyl-glycerols <=> UDP + H+ + Galactosyl-galactosyl-diacyl-glycerols (rxn22687, EC 2.4.1.241)
- 2 D-Galactosyl-12-diacyl-glycerols <=> 1,2-Diacyl-sn-glycerol + Galactosyl-galactosyl-diacyl-glycerols (rxn25955, EC 2.4.1.184)
- D-Galactosyl-12-diacyl-glycerols + UDP-D-galactopyranose <=> UDP + H+ + Galactosyl-galactosyl-diacyl-glycerols (rxn46854)